Organism: Clostridiaceae
Source: RegPrecise 3
Regulator type: RNA regulatory element
Genomes: Clostridium beijerincki NCIMB 8052 (2 genes); Clostridium perfringens ATCC 13124 (2 genes); Clostridium tetani E88 (1 genes); Clostridium acetobutylicum ATCC 824 (2 genes); Clostridium difficile 630 (2 genes); Clostridium sp. OhILAs (2 genes); Clostridium phytofermentans ISDg (2 genes); Clostridium novyi NT (2 genes); Clostridium cellulolyticum H10 (2 genes); Clostridium scindens ATCC 35704 (2 genes); Clostridium sp. SS2/1 (2 genes); Clostridium bolteae ATCC BAA-613 (2 genes); Clostridium botulinum A str. ATCC 3502 (2 genes); Clostridium leptum DSM 753 (2 genes); Clostridium kluyveri DSM 555 (2 genes); Clostridium bartlettii DSM 16795 (2 genes); Clostridium nexile DSM 1787 (2 genes); Clostridium hiranonis DSM 13275 (2 genes); Clostridium sp. L2-50 (2 genes)

Regulated gene orthologs, most conserved first:
- rplJ (LSU ribosomal protein L10p (P0)): 19 of 19 genomes (Cbei_0142, CPF_2724, CTC02610, CAC3146, CD0063, Clos_0482, null, NT01CX_1105, Ccel_0310, CLOSCI_00863, CLOSS21_02766, CLOBOL_06829, CBO3490, CLOLEP_02935, CKL_0214, CLOBAR_00085, CLONEX_01917, CLOHIR_01568, CLOL250_01641)
- rplL (LSU ribosomal protein L7/L12 (P1/P2)): 18 of 19 genomes (Cbei_0143, CPF_2723, CAC3145, CD0064, Clos_0483, null, NT01CX_1106, Ccel_0311, CLOSCI_00862, CLOSS21_02767, CLOBOL_06828, CBO3489, CLOLEP_02936, CKL_0215, CLOBAR_00086, CLONEX_01916, CLOHIR_01569, CLOL250_01642)

Regulog: L10_leader - Clostridiaceae
Biological process: Ribosome biogenesis
Regulator family: RF00557
